# Phosphoglycerate kinase (gene PGK, UniProt Q8G6D6, HMDBP13015)

Organism: Bifidobacterium longum NCC2705
EC: 2.7.2.3
Domains: PGK (PF00162)

## Pathways
Biosynthesis of amino acids (map01230); Biosynthesis of secondary metabolites (map01110); Carbon metabolism (map01200); glycolysis; Glycolysis / Gluconeogenesis (map00010); Microbial metabolism in diverse environments (map01120)

## Gene Ontology
Biological process: glycolysis
Cellular component: cytoplasm
Molecular function: ATP binding; phosphoglycerate kinase activity

## References
PMID 12381787